Pathway figure: Mechanisms of alcohol-induced microglial eCIRP in promoting AD pathology
Paper: Potential Role of Extracellular CIRP in Alcohol-induced Alzheimer’s Disease. Archna Sharma, et al. Mol Neurobiol. ;57(12):5000-5010. PMC7544648, F1
Text mining of the figure suggests these Homo sapiens genes: TLR4, HMGB1, JAK1, JAK2, STAT3, NLRP3, CDK5

Caption: Alcohol induces microglial cells to release eCIRP, which binds to IL-6Rα activating neuronal STAT3/Cdk5 pathway (shown in inset) and causes AD-associated pathological tau phosphorylation and aggregation in neurons. Apart from IL-6Rα signaling, eCIRP can also potentially activate TLR4 signaling in neurons causing ER stress, NLRP3 activation, or mitochondrial dysfunction to cause neuronal damage and death. The oligopeptide C23 can potentially attenuate alcohol-induced AD tauopathy by targeting eCIRP’s activation. The released eCIRP also reactivates microglia via TLR4-complex and mediates neuroinflammation and potential indirect neuronal damage. eCIRP can also potentially mediate HMGB1 release or impact phagocytic activity of microglia regulating amyloid clearance or influence tau spreading.
